A compound

Properties
- Formula: C16H31ClO3
- Exact mass: 306.1962
- Mol weight: 306.8685

Classification
- Lipids > FA  Fatty acyls > FA01 Fatty Acids and Conjugates > FA0109 Halogenated fatty acids

The compound described above: 9-Chloro-10-hydroxyhexadecanoic acid
KEGG compound C13949
Also called: 9-Chloro-10-hydroxypalmitic acid; 9-Chloro-10-hydroxypalmitate

Cross-references
- PubChem: 854192
- ChEBI: 34508
- LIPIDMAPS: LMFA01090044
- NIKKAJI: J2.787.814H
